Schematic representation of the role of TPC2 in the pathophysiological processes related to cancer
Endolysosomal Ca2+ Signaling in Cancer: The Role of TPC2, From Tumorigenesis to Metastasis. Abeer F. Alharbi, et al. Front Cell Dev Biol. 2019;7:302. PMC6904370, F1

Schematic representation of the role of TPC2 in the pathophysiological processes related to cancer. Previous studies demonstrated that the VEGFR2/NAADP/TPC2/Ca2+signaling pathway is critical for VEGF-induced angiogenesis in vitro and in vivo.
